Organism: Bacillus subtilis 168
Source: SubtiWiki

Genes in order:
1. fapR (BSU_15880): transcriptional repressor
2. plsX (BSU_15890): acyl-acyl carrier protein (ACP):phosphate acyltransferase
3. fabD (BSU_15900): malonyl CoA-acyl carrier protein transacylase
4. fabG (BSU_15910): beta-ketoacyl-acyl carrier protein reductase
5. acpA (BSU_15920): acyl carrier protein

Activated by: comA
Repressed by: fapR
Sigma factor: sigA

Operon: fapR to acpA operon
